A mathematical model

Component v1
  v1 = kon_M3pM9 * M3 * pM9 - koff_M3pM9 * M3_pM9
Component v2
  v2 = kact_M3pM9 * M3_pM9
Component v3
  v3 = kon_M3T1 * M3 * T1 - koff_M3T1 * M3_T1
Component v4
  v4 = kon_pM9T1 * pM9 * T1 - koff_pM9T1 * pM9_T1
Component v5
  v5 = kon_M3pM9T1 * pM9_T1 * M3 - koff_M3pM9T1 * M3_pM9_T1
Component v6
  v6 = kact_M3pM9T1 * M3_pM9_T1
Component v7
  v7 = kon_M9T1_star * T1 * M9 - koff_M9T1_star * M9_T1_star
Component v8
  v8 = kon_M9T1 * M9_T1_star - koff_M9T1 * M9_T1
Component v9
  v9 = kon_M9_M3T1 * M9_T1_M3 - koff_M9_M3T1 * M9 * M3_T1
Component v10
  v10 = kon_M3_pM9T1 * pM9_T1 * M3 - koff_M3_pM9T1 * pM9_T1_M3
Component v11
  v11 = kon_pM9T1M3 * pM9 * M3_T1 - koff_pM9T1M3 * pM9_T1_M3
Component v12
  v12 = kon_M3pM9T1M3 * M3 * pM9_T1_M3 - koff_M3pM9T1M3 * M3_pM9_T1_M3
Component v13
  v13 = kact_M3pM9T1M3 * M3_pM9_T1_M3
Component v14
  v14 = kact_M9T1M3 * M9_T1_M3
Component v15
  v15 = kon_TrpM9 * Tr * pM9 - koff_TrpM9 * Tr_pM9
Component v16
  v16 = kact_TrpM9 * Tr_pM9
Component v17
  v17 = kon_TrpM9T1 * pM9_T1 * Tr - koff_TrpM9T1 * Tr_pM9_T1
Component v18
  v18 = kact_TrpM9T1 * Tr_pM9_T1
Component v19
  v19 = kon_TrpM9T1M3 * Tr * pM9_T1_M3 - koff_TrpM9T1M3 * Tr_pM9_T1_M3
Component v20
  v20 = kact_TrpM9T1M3 * Tr_pM9_T1_M3
Component pM9
  values: pM9 = 3e-07 molar
  d(pM9)/dtime = -(v1 + v4 + v15 + v11)
Component M3
  values: M3 = 5e-08 molar
  d(M3)/dtime = v2 + v6 + v13 + v14 - (v1 + v3 + v5 + v10 + v12)
Component M3_pM9
  values: M3_pM9 = 0 molar
  d(M3_pM9)/dtime = v1 - v2
Component T1
  values: T1 = 3e-07 molar
  d(T1)/dtime = -(v3 + v4 + v7)
Component M3_T1
  values: M3_T1 = 0 molar
  d(M3_T1)/dtime = v3 + v9 - v11
Component pM9_T1
  values: pM9_T1 = 0 molar
  d(pM9_T1)/dtime = v4 - (v5 + v10 + v17)
Component M3_pM9_T1
  values: M3_pM9_T1 = 0 molar
  d(M3_pM9_T1)/dtime = v5 - v6
Component M9_T1_star
  values: M9_T1_star = 0 molar
  d(M9_T1_star)/dtime = v7 + v14 - v8
Component M9
  values: M9 = 0 molar
  d(M9)/dtime = v2 + v9 + v16 - v7
Component M9_T1
  values: M9_T1 = 0 molar
  d(M9_T1)/dtime = v8 + v18
Component pM9_T1_M3
  values: pM9_T1_M3 = 0 molar
  d(pM9_T1_M3)/dtime = v10 + v11 - (v12 + v19)
Component M3_pM9_T1_M3
  values: M3_pM9_T1_M3 = 0 molar
  d(M3_pM9_T1_M3)/dtime = v12 - v13
Component M9_T1_M3
  values: M9_T1_M3 = 0 molar
  d(M9_T1_M3)/dtime = v13 + v20 - (v14 + v9)
Component Tr
  values: Tr = 1e-07 molar
  d(Tr)/dtime = v16 + v18 + v20 - (v15 + v17 + v19)
Component Tr_pM9
  values: Tr_pM9 = 0 molar
  d(Tr_pM9)/dtime = v15 - v16
Component Tr_pM9_T1
  values: Tr_pM9_T1 = 0 molar
  d(Tr_pM9_T1)/dtime = v17 - v18
Component Tr_pM9_T1_M3
  values: Tr_pM9_T1_M3 = 0 molar
  d(Tr_pM9_T1_M3)/dtime = v19 - v20
Component kinetic_parameters
  values: kon_pM9T1 = 34000 second order rate constant, koff_pM9T1 = 7.48e-05 first order rate constant, kon_pM9T1M3 = 34000 second order rate constant, koff_pM9T1M3 = 7.48e-05 first order rate constant, kon_M3pM9 = 10000 second order rate constant, koff_M3pM9 = 0.001 first order rate constant, kon_M3pM9T1 = 10000 second order rate constant, koff_M3pM9T1 = 0.001 first order rate constant, kon_M3pM9T1M3 = 10000 second order rate constant, koff_M3pM9T1M3 = 0.001 first order rate constant, kon_M3T1 = 1.9e+06 second order rate constant, koff_M3T1 = 0.000126 first order rate constant, kon_M9T1_star = 5.6e+06 second order rate constant, koff_M9T1_star = 1.6e-05 first order rate constant, kon_M9T1 = 0.00063 first order rate constant, koff_M9T1 = 0.00025 first order rate constant, kon_M3_pM9T1 = 1.9e+06 second order rate constant, koff_M3_pM9T1 = 0.000126 first order rate constant, kon_TrpM9 = 10000 second order rate constant, koff_TrpM9 = 0.007 first order rate constant, kon_TrpM9T1 = 10000 second order rate constant, koff_TrpM9T1 = 0.007 first order rate constant, kon_TrpM9T1M3 = 10000 second order rate constant, koff_TrpM9T1M3 = 0.007 first order rate constant, kon_M9_M3T1 = 7.48e-05 first order rate constant, koff_M9_M3T1 = 34000 second order rate constant, kact_M3pM9T1 = 0.00057 first order rate constant, kact_M3pM9T1M3 = 0.00057 first order rate constant, kact_M9T1M3 = 0.000126 first order rate constant, kact_TrpM9 = 0.002 first order rate constant, kact_TrpM9T1 = 0.0006 first order rate constant, kact_TrpM9T1M3 = 0.0006 first order rate constant, kact_M3pM9 = 0.0019 first order rate constant

This is A Biochemical Model of Matrix Metalloproteinase 9 Activation and Inhibition (CellML model, repository ModelEngineering/ExplorerSB).

Publication: PMID 17848556

This CellML model is known to run in both OpenCell and COR to recreate the results in the published paper. The units have been checked and they are consistent. Please note that many of the figures in the paper are complex and requite special simulation conditions. This particular CellML model represents the basic core model presented in the paper. Initial conditions can be modified to generate more complex results. We thank the model author Prakash Vempati for his assistance in getting this CellML model to run.
ABSTRACT: Matrix metalloproteinases (MMPs) are a class of extracellular and membrane-bound proteases involved in an array of physiological processes including angiogenesis. We present a detailed computational model of MMP9 activation and inhibition. Our model is validated to existing biochemical experimental data. We determine kinetic rate constants for the processes of MMP9 activation by MMP3, MMP10, MMP13, and trypsin, inhibition by the tissue inhibitors of metalloproteinases (TIMPs) TIMP1 and TIMP2, and MMP9 deactivation. This computational approach allows us to investigate discrepancies in our understanding of the MMP9
The original paper reference is cited below:
A Biochemical Model of Matrix Metalloproteinase 9 Activation and Inhibition, Prakash Vempati, Emmanouil D. Karagiannis, and Aleksander S. Popel , 2007, The Journal of Biological Chemistry , 282, 37585-37596. PubMed ID: 17848556